Ortholog: dihydroneopterin triphosphate diphosphatase
KEGG ortholog K08310
Symbol: nudB, ntpA
EC: 3.6.1.67

Reactions catalysed
7,8-Dihydroneopterin 3'-triphosphate + H2O <=> Dihydroneopterin phosphate + Diphosphate (R04638)

Pathways
Folate biosynthesis (map00790)
Metabolic pathways (map01100)
Biosynthesis of cofactors (map01240)

Modules
Tetrahydrofolate biosynthesis, GTP => THF (M00126)

Functional classification
Enzymes > 3. Hydrolases > 3.6  Acting on acid anhydrides > 3.6.1  In phosphorus-containing anhydrides > 3.6.1.67  dihydroneopterin triphosphate diphosphatase

Genes in model organisms
Escherichia coli K-12 MG1655: nudB

Cross-references
COG: COG0494

References
O'Handley SF et al. Escherichia coli orf17 codes for a nucleoside triphosphate pyrophosphohydrolase member of the MutT family of proteins. Cloning, purification, and characterization of the enzyme. J Biol Chem 271:24649-54 (1996) PMID:8798731
Gabelli SB et al. Structure and function of the E. coli dihydroneopterin triphosphate pyrophosphatase: a Nudix enzyme involved in folate biosynthesis. Structure 15:1014-22 (2007) doi:10.1016/j.str.2007.06.018
